GPB1 (SGD:S000005898)
Organism: Saccharomyces cerevisiae S288C
Type: Gene Ontology causal activity model

Annotated activities:
- GPB1 has GTPase activating protein binding; input IRA1 [physical interaction: PMID 16793550]
- GPB1 has cAMP-dependent protein kinase inhibitor activity [genetic interaction: PMID 16924114]
- GPB1 acts in negative regulation of phosphorylation [genetic interaction: PMID 16278446]
- GPB1 acts in positive regulation of Ras protein signal transduction [mutant phenotype: PMID 20160012]
- GPB1 acts in pseudohyphal growth [genetic interaction: PMID 12150916]
- GPB1 acts in glucose mediated signaling pathway [mutant phenotype: PMID 12150916]
- GPB1 acts in negative regulation of Ras protein signal transduction [genetic interaction: PMID 16793550]
- GPB1 acts in ubiquitin-dependent protein catabolic process [direct assay: PMID 20160012]
- GPB1 acts in protein polyubiquitination [direct assay: PMID 20160012]
- GPB1 acts in invasive growth in response to glucose limitation [mutant phenotype: PMID 12150916]
Other statements:
- GPB1 (located in cytoplasm) [high throughput direct assay: PMID 14562095]
- GPB1 (located in plasma membrane) [direct assay: PMID 16030250]